MNXR195146: catechol oxidase

Reaction: Oxidized guaiacol (MNXM168747) + 2 H2O (WATER) = guaiacol (MNXM731226) + O2 (MNXM735438)
Not balanced or not checked.
Compounds:
- Oxidized guaiacol (MNXM168747; sabiorkM:21206)
- H2O (WATER; mnx:WATER), H2O, charge 0, SMILES [H]O[H]
- guaiacol (MNXM731226; chebi:28591), C7H8O2, charge 0, SMILES COC1=CC=CC=C1O
- O2 (MNXM735438; chebi:15379), O2, charge 0, SMILES O=O
EC numbers: 1.10.3.1 (catechol oxidase); 1.10.3.2 (laccase)

The same reaction in each source database:
- SABIO-RK 15760: O2 + Guaiacol = 2 H2O + Oxidized guaiacol
